Hyperplasia, ovarian stromal cells leads to Promotion, ovarian granular cell tumors
Key event relationship 1094, AOP-Wiki
Upstream event: Hyperplasia, ovarian stromal cells
Downstream event: Promotion, ovarian granular cell tumors

Part of:
- Antiestrogen activity leading to ovarian adenomas and granular cell tumors in the mouse (AOP 165)